niaR regulon
Bacillus subtilis 168, CoryneRegNet 7

Regulator gene: BSU_27890, transcriptional repressor of de novo NAD biosynthesis

Targets (2):
Operon starting at BSU_27880
  - nifS (BSU_27880), desulfurase involved in iron-sulfur clusters for NAD biosynthesis: site CATATGCCATCCTCCTGTTGTTTACACCTGTCTTGACACCTATATTTACACAAGGATAAAATAAACTCAAGAGTTTTTTATGGAGAACGGATGGAGGAAGACCGGATG, experimental (DBTBS), PMID 8444804, 16199587
Operon starting at BSU_27870
  - nadB (BSU_27870), L-aspartate oxidase: site CATCCGGTCTTCCTCCATCCGTTCTCCATAAAAAACTCTTGAGTTTATTTTATCCTTGTGTAAATATAGGTGTCAAGACAGGTGTAAACAACAGGAGGATGGCATATG, experimental (DBTBS), PMID 8444804, 16199587
